# TLR7
Type: protein
Organism: Homo sapiens
Identifier: Q9NYK1
Protein name: Toll-like receptor 7

Curated causal relations that act on it:
- imiquimod (chemical) up-regulates the activity of TLR7 by chemical activation.
  Evidence (PMID 15661881; Homo sapiens): Imiquimod and resiquimod can tentatively be defined as human TLR7 or TLR7/8 agonists, respectively.
- resiquimod (chemical) up-regulates the activity of TLR7 by chemical activation.
  Evidence (PMID 15661881; Homo sapiens): Imiquimod and resiquimod can tentatively be defined as human TLR7 or TLR7/8 agonists, respectively.